Estrone
Oryctolagus cuniculus, Comparative Toxicogenomics Database, MeSH D004970

Interactions in context:
- DHRS11 protein results in increased reduction of Estrone (PMID 30926317)
